Stag2 (MGI:MGI:1098583)
GO-CAM causal activity model. Organism: Mus musculus.

Annotated activities:
- Stag2 has chromatin binding [direct assay: PMID 22415368]
- Stag2 has chromatin binding; input Pck1 [direct assay: PMID 22780989]
- Stag2 acts causally upstream of or within stem cell population maintenance [mutant phenotype: PMID 20720539]
Other statements:
- Stag2 (located in chromatin) [direct assay: PMID 23920377]